One subsystem of iRC1080, a genome-scale metabolic model of Chlamydomonas reinhardtii: 2 reactions and 1 gene.

reaction | equation | compartment | EC | gene rule | PMID
Serine O-acetyltransferase | Acetyl-CoA + L-Serine => O-Acetyl-L-serine + Coenzyme A | chloroplast | 2.3.1.30 | CRv4_Au5_s17_g7321_t1 | -
Serine O-acetyltransferase, mitochondria | Acetyl-CoA + L-Serine => O-Acetyl-L-serine + Coenzyme A | mitochondria | 2.3.1.30 | CRv4_Au5_s17_g7321_t1 | -

Subsystem: Cysteine metabolism;Sulfur metabolism